# SENP6
Organism: Homo sapiens
Identifier: Q9GZR1
Protein name: Sentrin-specific protease 6

Regulation collected from pathway and interaction resources:
AR (Androgen receptor) regulates transcription of SENP6 [HTRIdb; PMID 20610535]
Binding partners, no direction known: SUMO2 [BioGRID, HINT; PMID 21148299, 17000875]

Intercellular roles and location: intracellular, receptor